# Carbomer 934 (NF)
KEGG drug D03393
Also called: Polyacrylic acid

[Properties]
  Formula: (C3H4O2)n

[Efficacy]
  Pharmaceutic aid (emulsifying, suspending)

[Comment]
  The viscosity of a neutralized 0.5 percent aqueous dispersion of Carbomer 934 is between 30,500 and 39,400 centipoises.
  Polymer of 2-propenoic acid, cross-linked with allyl ethers of sucrose.
  Polymer of 2-propenoic acid, cross-linked with allyl ethers of pentaerythritol. Molecular weight is approximately 3,000,000.

[Cross-references]
  PubChem: 47205834
  LigandBox: D03393
